ynfD
Escherichia coli K-12 MG1655, RegulonDB 14.5

Location: 1657565-1657870, forward strand
Promoter sequences: the transcription start is the capital letter

Genes in order:
1. ynfD (b1586): DUF1161 domain-containing protein YnfD

Transcription units:
- ynfD; activated by ppGpp. Weak evidence.
